Curated chemical-gene interactions, Comparative Toxicogenomics Database
Organism: Xenopus laevis

The compound results in increased activity of protein:
- VDR (PMID 17997857)

Compound: 1 alpha-hydroxyergocalciferol (MeSH C042533)
